# ATP + 2 N1-Hydroxy-N1-succinylputrescine <=> AMP + Diphosphate + Pre-putrebactin
KEGG reaction R13315

[Equation]
ATP + 2 N1-Hydroxy-N1-succinylputrescine <=> AMP + Diphosphate + Pre-putrebactin

[Compounds]
  ATP (C00002, C10H16N5O13P3)
  Diphosphate (C00013, H4P2O7)
  AMP (C00020, C10H14N5O7P)
  Pre-putrebactin (C22912, C16H30N4O7)
  N1-Hydroxy-N1-succinylputrescine (C22914, C8H16N2O4)

[Pathways]
  Biosynthesis of various siderophores (map00975)
  Metabolic pathways (map01100)

[Modules]
  Putrebactin biosynthesis, putrescine => putrebactin (M01055)

[Enzymes]
  putrebactin synthase (EC 6.3.2.63)

[Orthologs]
  putrebactin synthase (pubC, K28698)

[Comment]
  the first step of two-step reaction (see R13317, R13315+R13316)
